The LHFPL Tetraspan Protein (LTSP) Family (TC 1.A.82)

Transporter Classification Database family. Class 1: Channels/Pores; subclass 1.A: α-Type Channels. Superfamily: Tetraspan Junctional Complex Protein or MARVEL (4JC) Superfamily.

The LHFPL Tetraspan Protein (LTSP) Family

Mammalian hair cells are mechanosensors for the perception of sound, acceleration, and fluid motion. Mechanotransduction channels in hair cells are gated by tip links, which connect the stereocilia of a hair cell in the direction of their mechanical sensitivity. The molecular constituents of the mechanotransduction channels of hair cells are numerous. Xiong et al. (2012) showed that mechanotransduction is impaired in mice lacking the tetraspan membrane protein of hair cell stereocilia, TMHS, also known as lipoma HMGIC fusion partner-like 5, LHFPL5). However, TMC1 is likely to be a pore-forming subunit of the transduction channel of cochlear hair cells that is mechanically gated by tension on tip links in the stereocilia bundle (Mahendrasingam and Furness 2019).

TMHS binds to the tip-link component PCDH15 and regulates tip-link assembly, a process that is disrupted by deafness-causing Tmhs mutations. TMHS also regulates transducer channel conductance and is required for fast channel adaptation. TMHS therefore resembles other ion channel regulatory subunits such as the transmembrane alpha-amino-3-hydroxy-5-methyl-4-isoxazole propionic acid (AMPA) receptor regulatory proteins (TARPs) of AMPA receptors that facilitate channel transport and regulate the properties of pore-forming channel subunits. TMHS is an integral component of the hair cell's mechanotransduction machinery that functionally couples PCDH15 to the transduction channel (Xiong et al. 2012). Tmc1 and Tmc2 (TC#s 1.A.17.4.6 and 1.A.17.4.1, respectively) play important roles and are required for normal function of cochlear hair cells, possibly as Ca2+ channels or Ca2+ channel subunits (Kim and Fettiplace 2013). Direct interactions between TMHS, PCDH15 and Tmc1 and Tmc2 have been demonstrated (Maeda et al. 2014; Beurg et al. 2015).

Mechanotransduction channels in hair cells are gated by tip links. Zhao et al. 2014 showed that the transmembrane inner ear protein, TMIE (TC# 9.A.30), forms a ternary complex with the tip-link component PCDH15 and its binding partner TMHS/LHFPL5 (TC# 1.A.82). Alternative splicing of the PCDH15 cytoplasmic domain regulates formation of this ternary complex. Transducer currents are abolished by a homozygous Tmie-null mutation, and subtle Tmie mutations that disrupt interactions between TMIE and tip links affect transduction, suggesting that TMIE is an essential component of the hair cell's mechanotransduction machinery that functionally couples the tip link to the transduction channel. The multisubunit composition of the transduction complex and the regulation of complex assembly by alternative splicing is likely critical for regulating channel properties in different hair cells and along the cochlea's tonotopic axis (Zhao et al. 2014).

Auditory hair cells are restricted to vertebrates (Lumpkin et al. 2010), and the members listed under TC # 1.A.82 include proteins from non-vertebrates including the salmon louse (D3PJ72), the water flea (E9FU04) and the european centipede (T1INH4 ). Furthermore, there is uncertainty about the subunit composition of the vertebrate hair cell mechanotransduction channel (see Wu and Müller 2016 and Fettiplace 2016). For this reason, we have changed the name of this family from the 'Hair Cell Mechanotransduction Channel' (HCMC) (Chou et al. 2017) to the “LHFPL Tetraspan Protein” (LTSP) Family. This name is based on shared domain/structures rather than and uncertain biochemical function (Paul Denny, personal communication).